Target: CDCA3
Organism: Homo sapiens
Identifier: Q99618
Protein name: Cell division cycle-associated protein 3

Regulation collected from pathway and interaction resources:
1. ATM (Serine-protein kinase ATM) acts on CDCA3 [SPIKE; PMID 17525332]
2. CDC14B (Dual specificity protein phosphatase CDC14B) activates CDCA3 [SIGNOR; PMID 18662541]
3. NFYA+NFYB+NFYC complex activates CDCA3 [SPIKE; PMID 15733861]
4. WEE1 (Wee1-like protein kinase) acts on CDCA3 [HPRD, PhosphoPoint; PMID 12679038]
5. HOXB3 (Homeobox protein Hox-B3) induces transcription of CDCA3 [ExTRI, NTNU.Curated; PMID 23219899]
6. Binding partners, no direction known: CTDSP1 [HINT, HPRD, HuRI, IntAct, SPIKE; PMID 27880917, 33961781, 16189514, 25416956, 31515488, 32296183]; CTDSP2 [HINT, HuRI, IntAct; PMID 27880917, 33961781, 25416956, 32296183]; CTDSPL [HINT, HuRI, IntAct; PMID 27880917, 33961781, 32296183]; CUL1 [HPRD, SPIKE; PMID 12679038, 16189514]; SKP1 [HINT, HPRD, Lit-BM-17, SPIKE; PMID 12679038, 19159283, 15070733, 16189514]; TRAF1 [HuRI, IntAct; PMID 25416956, 32296183]; TRAF2 [HPRD, HuRI, IntAct, SPIKE; PMID 16189514, 25416956, 32296183, 16713569]

Intercellular roles and location: intracellular